Curated chemical-gene interactions, Comparative Toxicogenomics Database
Organism: Rattus norvegicus

The compound binds to protein:
- Htr2c (PMID 19439326)

Interactions in context:
- Carbamazepine inhibits the reaction [Pilocarpine affects the reaction [the compound binds to HTR2C protein]] (PMID 19700373)
- Carbamazepine inhibits the reaction [Pilocarpine inhibits the reaction [the compound binds to HTR2C protein]] (PMID 19439326)
- Pilocarpine affects the reaction [the compound binds to HTR2C protein] (PMID 19700373)
- Pilocarpine inhibits the reaction [the compound binds to HTR2C protein] (PMID 19439326)
- Plant Extracts inhibits the reaction [Pilocarpine affects the reaction [the compound binds to HTR2C protein]] (PMID 19700373)
- Plant Extracts inhibits the reaction [Pilocarpine inhibits the reaction [the compound binds to HTR2C protein]] (PMID 19439326)
- the compound inhibits the reaction [Diethylstilbestrol results in increased secretion of PRL protein] (PMID 1421203)

Compound: mesulergine (MeSH C031649)
